Organism: Bacillus subtilis 168
Source: SubtiWiki

Genes in order:
1. bpsA (BSU_22050): type III polyketide synthase
2. bpsB (BSU_22040): methyltransferase

Operon: bpsA to bpsB operon
